Organism: Homo sapiens
Source: Wang, function

Members (21):
- APP, BIRC2, BIRC3, BIRC5, CABIN1, CABP1, CAST, CFLAR, DFFA, DIABLO, EIF4EBP1, GDI1, ICOS, NAIP, NFKBIA, PKIA, PPP1R14A, PPP1R1A, PPP1R1B, SERPINB2, XIAP

Category: Inhibitor